Relations of Homo sapiens SYT13 in Comparative Toxicogenomics Database, through Pathway Commons
Pathway Commons computed the links between genes from records about chemicals. Many just mean that two genes share a chemical or a treatment in the cited papers.

SYT13 has its expression controlled by NOG [PMID 27188386]; PPARA [PMID 19710929].
SYT13 is affected by 4,4'-sulfonyldiphenol [PMID 31601247]; 5-aza-2'-deoxycytidine [PMID 23300844]; CGP 52608 [PMID 28238834]; N(alpha)-methyl-L-tryptophan [PMID 31054353]; N-methyl-4-phenylpyridinium [PMID 24810058]; O-methyleugenol [PMID 32234424]; aflatoxin B1 [PMID 30157460]; all-trans-retinoic acid [PMID 23724009]; benzo[a]pyrene [PMID 27901495, 32234424]; bisphenol A [PMID 31601247]; cisplatin [PMID 23300844, 27392435]; dorsomorphin [PMID 27188386]; folic acid [PMID 21867686]; phenylmercury acetate [PMID 26272509, 27188386]; pirinixic acid [PMID 19710929]; silicon dioxide [PMID 25895662]; sunitinib [PMID 31533062]; trichostatin A [PMID 24935251]; valproic acid [PMID 23179753, 24383497, 24935251, 25064622, 25979313, 26272509 and 2 more]; zoledronic acid [PMID 24714768].
SYT13 is in a complex with RORA.